# IL6R
Organism: Homo sapiens
Identifier: P08887
Protein name: Interleukin-6 receptor subunit alpha

Regulation collected from pathway and interaction resources:
1. IL6 (Interleukin-6) activates IL6R [AlzPathway, BioGRID, CellCall, CellTalkDB, Cui2007, DIP, DLRP, Fantom5, Guide2Pharma, HINT, HPMR, HPRD, InnateDB, IntAct, KEGG, Kirouac2010, Lit-BM-17, NetPath, Ramilowski2015, SIGNOR, SPIKE, STRING, SignaLink3, UniProt, Wang, Wojtowicz2020, connectomeDB2020, iTALK, scConnect; PMID 18067990, 14557255, 2788034, 12829785, 7744001, 8702737, 9028955, 9694899, 1995637, 11238858, 12643274, 15895091, 18775332, 28134246, 28265003, 36930708, 7744875, 3136546, 14656210, 8706672, 7893704, 18923185, 23663276, 8676083, 17145710, 21071413, 23331499]
2. ADAM17 (Disintegrin and metalloproteinase domain-containing protein 17) acts on IL6R [CellTalkDB, InnateDB; PMID 22575642, 24790088]
3. CNTF (Ciliary neurotrophic factor) acts on IL6R [BioGRID, CellCall, CellTalkDB, Cellinker, Fantom5, HINT, HPRD, Ramilowski2015, STRING, connectomeDB2020, iTALK; PMID 1281789, 12643274]
4. ADAM10 (Disintegrin and metalloproteinase domain-containing protein 10) acts on IL6R [CellTalkDB; PMID 21454673]
5. AXL (Tyrosine-protein kinase receptor UFO) acts on IL6R [Cellinker, Wojtowicz2020; PMID 32822567]
6. CD248 (Endosialin) acts on IL6R [CellPhoneDB, ICELLNET; PMID 35922511]
7. FSTL5 (Follistatin-related protein 5) acts on IL6R [Cellinker, Wojtowicz2020; PMID 32822567]
8. ICAM5 (Intercellular adhesion molecule 5) acts on IL6R [ICELLNET; PMID 32822567]
9. IGFBP7 (Insulin-like growth factor-binding protein 7) acts on IL6R [ICELLNET; PMID 32822567]
10. IGFBPL1 (Insulin-like growth factor-binding protein-like 1) acts on IL6R [ICELLNET; PMID 32822567]
11. IL11 (Interleukin-11) acts on IL6R [CellCall, Cellinker; PMID 26551279]
12. IL18BP (Interleukin-18-binding protein) acts on IL6R [Cellinker, Wojtowicz2020; PMID 32822567]
13. JAK1 (Tyrosine-protein kinase JAK1) acts on IL6R [DOMINO, PhosphoPoint, SPIKE, Wang; PMID 11557047]
14. LTF (Lactotransferrin) acts on IL6R [ICELLNET; PMID 32822567]
15. MPZ (Myelin protein P0) acts on IL6R [Cellinker, Wojtowicz2020; PMID 32822567]
16. SOCS3 (Suppressor of cytokine signaling 3) inhibits IL6R [SPIKE, Wang; PMID 17312100]
17. SRC (Proto-oncogene tyrosine-protein kinase Src) acts on IL6R [HPRD, PhosphoPoint; PMID 10462375]
18. WFIKKN2 (WAP, Kazal, immunoglobulin, Kunitz and NTR domain-containing protein 2) acts on IL6R [ICELLNET; PMID 32822567]
19. Signalling regulators without a cited paper, each inhibits IL6R: CBL, CBLB, CBLC, PTPN6, PTPRE, SOCS1, SOCS2, SOCS4, SOCS5, SOCS7 [Wang]
20. Signalling regulators without a cited paper, each activates IL6R: HGF [KEGG]; OSM, TNF [Wang]
21. AR (Androgen receptor) regulates transcription of IL6R [HTRIdb; PMID 20610535]
22. PPARA (Peroxisome proliferator-activated receptor alpha) represses transcription of IL6R [GEREDB, TRRUST, DoRothEA confidence D; PMID 14764586]
23. SMAD2 (SMAD family member 2) induces transcription of IL6R [ExTRI, NTNU.Curated; PMID 20656683]
24. TWIST1 (Twist-related protein 1) represses transcription of IL6R [ExTRI, NTNU.Curated; PMID 23935104]
25. hsa-miR-34a targets the mRNA of IL6R [miRTarBase; PMID 24642471, 25973020, 26091352, 32391256]
26. hsa-miR-451a targets the mRNA of IL6R [miRTarBase; PMID 24445140, 25623956, 32989397]
27. hsa-miR-124-3p targets the mRNA of IL6R [miRTarBase; PMID 22153071, 27824145]
28. hsa-miR-125b targets the mRNA of IL6R [miRTarBase, ncRDeathDB; PMID 22824797, 22942733]
29. hsa-miR-125b-1-3p targets the mRNA of IL6R [ncRDeathDB; PMID 22824797]
30. hsa-miR-125b-2* targets the mRNA of IL6R [ncRDeathDB; PMID 22824797]
31. hsa-miR-21 targets the mRNA of IL6R [miRecords; PMID 17991735]
32. hsa-miR-221* targets the mRNA of IL6R [miRTarBase; PMID 26645045]
33. hsa-miR-23a-3p targets the mRNA of IL6R [miRTarBase; PMID 20698883]
34. hsa-miR-34b-3p targets the mRNA of IL6R [miRTarBase; PMID 24642471]
35. hsa-miR-34c-5p targets the mRNA of IL6R [miRTarBase; PMID 24642471]
36. hsa-miR-3928-3p targets the mRNA of IL6R [ncRDeathDB; PMID 24854843]
37. hsa-miR-3928-5p targets the mRNA of IL6R [ncRDeathDB; PMID 24854843]
38. Small molecules without a cited paper, each acts on IL6R: 3385, 5426 [CancerDrugsDB]
39. Binding partners, no direction known: IL6R [HINT, HPRD, NetPath, SPIKE; PMID 33357423, 12633863, 2788034, 8702737]

Intercellular roles and location: adhesion, cell adhesion, cell surface, extracellular, intracellular, ligand, plasma membrane, plasma membrane transmembrane, receptor, secreted, transmembrane, transmembrane predicted
SIGNOR pathways: IL6 Signaling; Multiple sclerosis; SARS-CoV CYTOKINE STORM; iCAF signaling in PDAC
NetPath pathways: Interleukin-6 (IL-6)
SignaLink pathways: JAK/STAT